Pathway: glycogen biosynthesis
Organism: Aeromonas salmonicida (strain A449)

Class: Glycan biosynthesis

Member: Glycogen synthase, gene glgA (ASA_0496), UniProt A4SIE1, EC 2.4.1.21
  [(1->4)-alpha-D-glucosyl](n) + ADP-alpha-D-glucose = [(1->4)-alpha-D-glucosyl](n+1) + ADP + H(+) [RHEA:18189]
  Evidence for the pathway: by sequence model
